Compound: 2-(2-Chloro-phenyl)-5-(5-methylthiophen-2-yl)-[1,3,4]oxadiazole
KEGG compound C11570

Properties:
* Formula: C13H9ClN2OS
* Exact mass: 276.0124
* Mol weight: 276.7414

Cross-references:
* PubChem: 13735
* ChEBI: 963
* NIKKAJI: J1.679.151B
